Pathway: glycogen biosynthesis
Organism: Bifidobacterium longum (strain DJO10A)

Class: Glycan biosynthesis

Member: Glucose-1-phosphate adenylyltransferase, gene glgC (BLD_0600), UniProt B3DSC7, EC 2.7.7.27
  alpha-D-glucose 1-phosphate + ATP + H(+) = ADP-alpha-D-glucose + diphosphate [RHEA:12120]
  Evidence for the pathway: by sequence model
